MNXR183213: reaction in the MetaNetX namespace

Reaction: UDP + (Gal)1(GalNAc)1(GlcNAc)1(Ser/Thr)1 = UDP-alpha-D-galactose + (GalNAc)1(GlcNAc)1(Ser/Thr)1
Not balanced or not checked.

The same reaction in each source database:
- ModelSEED rxn39844: UDP-galactose + (GalNAc)1(GlcNAc)1(Ser/Thr)1 = UDP + (Gal)1(GalNAc)1(GlcNAc)1(Ser/Thr)1
